# Asthma
Organism: Homo sapiens
Source: DisGeNet, disease

Members (78):
1. ADCY2, ADCYAP1R1, ADRB2, ALDH2, ALOX5, AREG, ARG1, ARG2, BCL2, BGLAP, CAT, CCL11, CCL2, CCL5, CD14, CDHR3, CTNNA3, CXCL14, DNAH5, DNMT1, EDN1, GSDMB, GSTM1, GSTP1, HLA-DPB1, HLA-DQA1, HLA-DQB1, HLA-DRB1, HLA-G, HMOX1, HNMT, HSD11B2, ICAM1, IFNL3, IKZF3, IL13, IL1B, IL1RL1, IL1RN, IL33, IL4, IL5, KIF3A, KRT19, MMP10, MMP9, MUC7, MYB, NOS2, NPSR1
2. NPY, NQO1, ORMDL3, PARP1, PDE4B, PDE4D, PHF11, PLA2G7, PLAU, PPP2CA, PTEN, PTGDR2, PYHIN1, RAD50, RNASE3, SCGB3A2, SOD1, SPRR2B, TBX21, TGFB1, TIMP3, TNC, TNF, TNIP1, TRPA1, TSLP, VEGFA, WDR36